iE2348C_1286: Methionine Metabolism
Organism: Escherichia coli O127:H6 str. E2348/69
14 reactions and 13 genes.

1. S-adenosylhomocysteine nucleosidase (AHCYSNS), EC 3.2.2.9
   S-Adenosyl-L-homocysteine + H2O → Adenine + S-Ribosyl-L-homocysteine  (cytosol)
   Genes: E2348C_RS00855
   Rhea 17806, 17808; KEGG R00194; MetaNetX MNXR95625

2. S-ribosylhomocysteine cleavage enzyme (RHCCE), EC 4.4.1.21
   S-Ribosyl-L-homocysteine → 4,5-dihydroxy-2,3-pentanedione + L-Homocysteine  (cytosol)
   Genes: E2348C_RS15825
   Rhea 17754, 17753; KEGG R01291; MetaNetX MNXR104026

3. 4,5-dihydroxy-2,3-pentanedione cyclization (spontaneous) (DHPTDCs2)
   4,5-dihydroxy-2,3-pentanedione → (2R,4S)-2-methyl-2,4-dihydroxydihydrofuran-3-one  (cytosol)
   Genes: none (spontaneous)
   Rhea 35157, 35158; MetaNetX MNXR97442

4. (2R,4S)-2-methyl-2,3,3,4-tetrahydroxytetrahydrofuran synthesis (spontaneous) (MTHTHFSs)
   H2O + (2R,4S)-2-methyl-2,4-dihydroxydihydrofuran-3-one → (2R,4S)-2-methyl-2,3,3,4-tetrahydroxytetrahydrofuran  (cytosol)
   Genes: none (spontaneous)
   Rhea 35161, 35162; MetaNetX MNXR101756

5. 4,5-dihydroxy-2,3-pentanedione cyclization (spontaneous) (DHPTDCs)
   4,5-dihydroxy-2,3-pentanedione → H2O + 4-hydroxy-5-methyl-3(2H)-furanone  (cytosol)
   Genes: none (spontaneous)
   MetaNetX MNXR97441

6. Methionine synthase (METS), EC 2.1.1.13
   5-Methyltetrahydrofolate + L-Homocysteine → H+ + L-Methionine + 5,6,7,8-Tetrahydrofolate  (cytosol)
   Genes: E2348C_RS23265 or E2348C_RS22160
   Rhea 11173, 11175; KEGG R00946; MetaNetX MNXR101481

7. Methionine oxidation (spontaneous) (METOX1s)
   Hydrogen peroxide + L-Methionine → H2O + L-Methionine Sulfoxide  (cytosol)
   Genes: none (spontaneous)
   MetaNetX MNXR101479

8. L-methionine-S-oxide reductase (METSOXR1), EC 1.8.4.14, 1.8.4.13
   L-Methionine Sulfoxide + Reduced thioredoxin → H2O + L-Methionine + Oxidized thioredoxin  (cytosol)
   Genes: (E2348C_RS24485 and E2348C_RS15320) or (E2348C_RS24485 and E2348C_RS21890)
   KEGG R02025; MetaNetX MNXR101484

9. Methionine oxidation 2 (spontaneous) (METOX2s)
   Hydrogen peroxide + L-Methionine → H2O + L-methionine-R-sulfoxide  (cytosol)
   Genes: none (spontaneous)
   MetaNetX MNXR138590

10. L-methionine-R-sulfoxide reductase (METSOXR2), EC 1.8.4.14
   L-methionine-R-sulfoxide + Reduced thioredoxin → H2O + L-Methionine + Oxidized thioredoxin  (cytosol)
   Genes: (E2348C_RS10175 and E2348C_RS15320) or (E2348C_RS10175 and E2348C_RS21890)
   KEGG R07608; MetaNetX MNXR138594

11. Methionine adenosyltransferase (METAT), EC 2.5.1.6
   ATP + H2O + L-Methionine → S-Adenosyl-L-methionine + Phosphate + Diphosphate  (cytosol)
   Genes: E2348C_RS17130
   Rhea 21082, 21081; KEGG R00177; MetaNetX MNXR101407

12. Homoserine O-succinyltransferase (HSST), EC 2.3.1.46
   L-Homoserine + Succinyl-CoA → Coenzyme A + O-Succinyl-L-homoserine  (cytosol)
   Genes: E2348C_RS23240
   Rhea 22010, 22011; KEGG R01777; MetaNetX MNXR100741

13. O-succinylhomoserine lyase (L-cysteine) (SHSL1), EC 2.5.1.48
   L-Cysteine + O-Succinyl-L-homoserine → L-Cystathionine + H+ + Succinate  (cytosol)
   Genes: E2348C_RS22790
   Rhea 20398, 20399; KEGG R03260; MetaNetX MNXR104380

14. Cystathionine b-lyase (CYSTL), EC 4.4.1.8
   L-Cystathionine + H2O → L-Homocysteine + Ammonium + Pyruvate  (cytosol)
   Genes: E2348C_RS09130 or E2348C_RS17690
   Rhea 13967, 13965; KEGG R01286; MetaNetX MNXR96469

Genes: E2348C_RS00855, E2348C_RS09130, E2348C_RS17690, E2348C_RS23240, E2348C_RS17130, E2348C_RS23265, E2348C_RS22160, E2348C_RS24485, E2348C_RS15320, E2348C_RS21890, E2348C_RS10175, E2348C_RS15825, E2348C_RS22790